Organism: Nautilia profundicola (strain ATCC BAA-1463 / DSM 18972 / AmH)

Sub-pathway: N-acetyl-alpha-D-glucosamine 1-phosphate from alpha-D-glucosamine 6-phosphate (route II)
Step 2 of 2: Bifunctional protein GlmU, gene glmU (NAMH_1163), UniProt B9LAA1, EC 2.7.7.23, 2.3.1.157
  alpha-D-glucosamine 1-phosphate + acetyl-CoA = N-acetyl-alpha-D-glucosamine 1-phosphate + CoA + H(+) [RHEA:13725]
  N-acetyl-alpha-D-glucosamine 1-phosphate + UTP + H(+) = UDP-N-acetyl-alpha-D-glucosamine + diphosphate [RHEA:13509]
  Cofactors: Mg(2+)
  Location: Cytoplasm
  Function: Catalyzes the last two sequential reactions in the de novo biosynthetic pathway for UDP-N-acetylglucosamine (UDP-GlcNAc). The C-terminal domain catalyzes the transfer of acetyl group from acetyl coenzyme A to glucosamine-1-phosphate (GlcN-1-P) to produce N-acetylglucosamine-1-phosphate (GlcNAc-1-P), which is converted into UDP-GlcNAc by the transfer of uridine 5-monophosphate (from uridine 5-triphosphate), a reaction catalyzed by the N-terminal domain.
  Evidence for the pathway: by sequence model

Sub-pathway: UDP-N-acetyl-alpha-D-glucosamine from N-acetyl-alpha-D-glucosamine 1-phosphate
Step 1 of 1: Bifunctional protein GlmU, gene glmU (NAMH_1163), UniProt B9LAA1, EC 2.7.7.23, 2.3.1.157
  alpha-D-glucosamine 1-phosphate + acetyl-CoA = N-acetyl-alpha-D-glucosamine 1-phosphate + CoA + H(+) [RHEA:13725]
  N-acetyl-alpha-D-glucosamine 1-phosphate + UTP + H(+) = UDP-N-acetyl-alpha-D-glucosamine + diphosphate [RHEA:13509]
  Cofactors: Mg(2+)
  Location: Cytoplasm
  Function: Catalyzes the last two sequential reactions in the de novo biosynthetic pathway for UDP-N-acetylglucosamine (UDP-GlcNAc). The C-terminal domain catalyzes the transfer of acetyl group from acetyl coenzyme A to glucosamine-1-phosphate (GlcN-1-P) to produce N-acetylglucosamine-1-phosphate (GlcNAc-1-P), which is converted into UDP-GlcNAc by the transfer of uridine 5-monophosphate (from uridine 5-triphosphate), a reaction catalyzed by the N-terminal domain.
  Evidence for the pathway: by sequence model

Pathway: UDP-N-acetyl-alpha-D-glucosamine biosynthesis (nucleotide-sugar biosynthesis) in Nautilia profundicola (strain ATCC BAA-1463 / DSM 18972 / AmH).
